L-histidine biosynthesis in Shouchella clausii (strain KSM-K16) (Alkalihalobacillus clausii)

Class: Amino-acid biosynthesis

Sub-pathway: L-histidine from 5-phospho-alpha-D-ribose 1-diphosphate
Step 1 of 9: ATP phosphoribosyltransferase, gene hisG (ABC3049), UniProt Q5WDH7, EC 2.4.2.17
  1-(5-phospho-beta-D-ribosyl)-ATP + diphosphate = 5-phospho-alpha-D-ribose 1-diphosphate + ATP [RHEA:18473]
  Location: Cytoplasm
  Function: Catalyzes the condensation of ATP and 5-phosphoribose 1-diphosphate to form N'-(5'-phosphoribosyl)-ATP (PR-ATP). Has a crucial role in the pathway because the rate of histidine biosynthesis seems to be controlled primarily by regulation of HisG enzymatic activity.
  Evidence for the pathway: by sequence model
Step 1 of 9: ATP phosphoribosyltransferase regulatory subunit, gene hisZ (ABC3050), UniProt Q5WDH6
  Location: Cytoplasm
  Function: Required for the first step of histidine biosynthesis. May allow the feedback regulation of ATP phosphoribosyltransferase activity by histidine.
  Evidence for the pathway: by sequence model
Step 4 of 9: 1-(5-phosphoribosyl)-5-[(5-phosphoribosylamino)methylideneamino] imidazole-4-carboxamide isomerase, gene hisA (ABC3045), UniProt Q5WDI1, EC 5.3.1.16
  1-(5-phospho-beta-D-ribosyl)-5-[(5-phospho-beta-D-ribosylamino)methylideneamino]imidazole-4-carboxamide = 5-[(5-phospho-1-deoxy-D-ribulos-1-ylimino)methylamino]-1-(5-phospho-beta-D-ribosyl)imidazole-4-carboxamide [RHEA:15469]
  Location: Cytoplasm
  Evidence for the pathway: by sequence model
Step 5 of 9: Imidazole glycerol phosphate synthase subunit HisF, gene hisF (ABC3044), UniProt Q5WDI2, EC 4.3.2.10
  5-[(5-phospho-1-deoxy-D-ribulos-1-ylimino)methylamino]-1-(5-phospho-beta-D-ribosyl)imidazole-4-carboxamide + L-glutamine = D-erythro-1-(imidazol-4-yl)glycerol 3-phosphate + 5-amino-1-(5-phospho-beta-D-ribosyl)imidazole-4-carboxamide + L-glutamate + H(+) [RHEA:24793]
  Location: Cytoplasm
  Function: IGPS catalyzes the conversion of PRFAR and glutamine to IGP, AICAR and glutamate. The HisF subunit catalyzes the cyclization activity that produces IGP and AICAR from PRFAR using the ammonia provided by the HisH subunit.
  Evidence for the pathway: by sequence model
Step 5 of 9: Imidazole glycerol phosphate synthase subunit HisH, gene hisH (ABC3046), UniProt Q5WDI0, EC 4.3.2.10, 3.5.1.2
  5-[(5-phospho-1-deoxy-D-ribulos-1-ylimino)methylamino]-1-(5-phospho-beta-D-ribosyl)imidazole-4-carboxamide + L-glutamine = D-erythro-1-(imidazol-4-yl)glycerol 3-phosphate + 5-amino-1-(5-phospho-beta-D-ribosyl)imidazole-4-carboxamide + L-glutamate + H(+) [RHEA:24793]
  L-glutamine + H2O = L-glutamate + NH4(+) [RHEA:15889]
  Location: Cytoplasm
  Function: IGPS catalyzes the conversion of PRFAR and glutamine to IGP, AICAR and glutamate. The HisH subunit catalyzes the hydrolysis of glutamine to glutamate and ammonia as part of the synthesis of IGP and AICAR. The resulting ammonia molecule is channeled to the active site of HisF.
  Evidence for the pathway: by sequence model
Step 6 of 9: Imidazoleglycerol-phosphate dehydratase, gene hisB (ABC3047), UniProt Q5WDH9, EC 4.2.1.19
  D-erythro-1-(imidazol-4-yl)glycerol 3-phosphate = 3-(imidazol-4-yl)-2-oxopropyl phosphate + H2O [RHEA:11040]
  Location: Cytoplasm
  Evidence for the pathway: by sequence model
Step 7 of 9: Histidinol-phosphate aminotransferase, gene hisC (ABC1901), UniProt Q5WGR9, EC 2.6.1.9
  L-histidinol phosphate + 2-oxoglutarate = 3-(imidazol-4-yl)-2-oxopropyl phosphate + L-glutamate [RHEA:23744]
  Cofactors: pyridoxal 5'-phosphate
  Evidence for the pathway: by sequence model
Step 9 of 9: Histidinol dehydrogenase, gene hisD (ABC3048), UniProt Q5WDH8, EC 1.1.1.23
  L-histidinol + 2 NAD(+) + H2O = L-histidine + 2 NADH + 3 H(+) [RHEA:20641]
  Cofactors: Zn(2+)
  Evidence for the pathway: by sequence model
